(R)-(+)-alpha-Terpineol (cpd06792) in ModelSEED biochemistry

formula C10H18O, charge 0, mass 154.0; SMILES CC1=CC[C@H](C(C)(C)O)CC1; InChIKey WUOACPNHFRMFPN-VIFPVBQESA-N

Synonyms: (+)-(4R)-alpha-terpineol; (+)-alpha-Terpineol; (+)-alpha-terpineol; (+)-p-menth-1-en-8-ol; (1R)-alpha,alpha,4-trimethyl-3-cyclohexene-1-methanol; (4R)-p-menth-1-en-8-ol; (R)-alpha,alpha,4-trimethylcyclohex-3-ene-1-methanol; (R)-alpha-terpineol

KEGG C09902; MetaCyc CPD-14023; ChEBI 300

Formed in:
- H2O + Geranyldiphosphate => PPi + (R)-(+)-alpha-Terpineol (rxn16814, EC 4.2.3.112)
- NADPH + (R)-(+)-Citronellal => NADP + H+ + (R)-(+)-alpha-Terpineol (rxn35935, EC 1.1.1.71)
- NADH + (R)-(+)-Citronellal => NAD + H+ + (R)-(+)-alpha-Terpineol (rxn35936, EC 1.1.1.71)
- NADPH + (S)-(-)-Citronellal => NADP + H+ + (R)-(+)-alpha-Terpineol (rxn35998, EC 1.1.1.71)
- NADH + (S)-(-)-Citronellal => NAD + H+ + (R)-(+)-alpha-Terpineol (rxn35999, EC 1.1.1.71)
- NADPH + Decanal => NADP + 3 H+ + (R)-(+)-alpha-Terpineol (rxn36000, EC 1.1.1.71)
- NADH + Decanal => NAD + 3 H+ + (R)-(+)-alpha-Terpineol (rxn36001, EC 1.1.1.71)
- NADPH + H+ + Geranial => NADP + (R)-(+)-alpha-Terpineol (rxn36002, EC 1.1.1.71)
- NADH + H+ + Geranial => NAD + (R)-(+)-alpha-Terpineol (rxn36003, EC 1.1.1.71)
Consumed in:
- NADP + (R)-(+)-alpha-Terpineol <=> NADPH + H+ + 4-isopropylcyclohexenecarbaldehyde (rxn35870, EC 1.1.1.71)
- NAD + (R)-(+)-alpha-Terpineol <=> NADH + H+ + 4-isopropylcyclohexenecarbaldehyde (rxn35871, EC 1.1.1.71)